# DEAD-box ATP-dependent RNA helicase 9/53, mitochondrial
KEGG ortholog K29239
Symbol: RH9_53
EC: 5.6.2.7

Genes in model organisms:
- Arabidopsis thaliana (thale cress): PMH1, PMH2
